Compound: Vinylidene chloride-vinyl chloride copolymer
KEGG compound C18992
Also called: Saran

Properties:
* Formula: (C2H2Cl2)n. (C2H3Cl)n

Cross-references:
* CAS: 9011-06-7
* PubChem: 124489664
* ChEBI: 82130
